# LldR regulon

Organism: Corynebacterium glutamicum ATCC 13032
Source: RegPrecise 3
Regulator type: Transcription factor
Regulation mode: repressor
Size: 12 genes in 4 operons
Method: comparative genomics reconstruction; positions are relative to the first gene's start codon

Regulated operons:
- fruR-pfkB-ptsF-ptsH. Site: TACGGTTCTTCCACA at -110 (score 4.2). Genes: fruR (cg2118): Fructose utilization transcriptional regulator FruR, DeoR family; pfkB (cg2119): 1-phosphofructokinase; ptsF (cg2120): Fructose-specific PTS, IIABC component; ptsH (cg2121): Phosphocarrier protein of PTS system.
- cg3226-lldD. Site: TGTGGTCTGACCATG at -77 (score 5.3). Genes: cg3226: L-lactate permease, PF00083 family; lldD (cg3227): L-lactate dehydrogenase (EC 1.1.2.3).
- ldhA. Site: CTTGGTCTGACCACA at -137 (score 5.4). Genes: ldhA (cg3219): L-lactate dehydrogenase (EC 1.1.1.27).
- CE2754-CE2755-CE2756-lldR-CE2758. Site: TGTGGTCAGACCAAG at -106 (score 5.1). Genes: CE2754 (cg3220): conserved membrane-spanning protein; CE2755 (cg3221): phosphoglycolate phosphatase; CE2756 (cg3223): NADPH-dependent FMN reductase; lldR (cg3224): Lactate-responsive regulator LldR in Actinobacteria, GntR family; CE2758 (cg3225): hypothetical protein.

Biological process: Lactate utilization
Effector: L-lactate
Regulator family: GntR/Others
Regulator locus tag: cg3224
Regulog: LldR - Corynebacteriaceae
